Significantly DEGs identified by KEGG in protein digestion and absorption pathways (ko04974)
Transcriptional Modulation Reveals Physiological Responses to Temperature Adaptation in Acrossocheilus fasciatus. Zhenzhu Wei, et al. Int J Mol Sci. 2023 Jul;24(14). PMC10380296, F5

Significantly DEGs identified by KEGG in protein digestion and absorption pathways (ko04974). Red boxes indicate genes that are significantly up-regulated, and both red and blue boxes indicate genes that are both up-regulated and down-regulated

Candidate Homo sapiens genes, from OCR of the figure and alias matching: CTRL, NACA, LAT2
